YEATS domain-containing protein 1/3
KEGG ortholog K15187
Symbol: MLLT1_3, ENL, AF9

[Pathways]
  Viral life cycle - HIV-1 (map03250)
  Transcriptional misregulation in cancer (map05202)

[Functional classification]
  KEGG Orthology (KO) > Brite Hierarchies > Protein families: genetic information processing > Transcription machinery
  KEGG Orthology (KO) > Brite Hierarchies > Protein families: genetic information processing > Chromosome and associated proteins
  Transcription machinery > Eukaryotic type > RNA polymerase II system > Other transcription-related factors > Super elongation complex (SEC)
  Chromosome and associated proteins > Eukaryotic type > Histone modification proteins > HMT complexes > Dot1-containing complex

[Genes in model organisms]
  Homo sapiens (human): MLLT1, MLLT3
  Mus musculus (house mouse): Mllt1, Mllt3
  Drosophila melanogaster (fruit fly): ear
  Rattus norvegicus (rat): Mllt3, Mllt1
  Danio rerio (zebrafish): mllt3, mllt1a, mllt1b

[References]
  He N et al. HIV-1 Tat and host AFF4 recruit two transcription elongation factors into a bifunctional complex for coordinated activation of HIV-1 transcription. Mol Cell 38:428-38 (2010) doi:10.1016/j.molcel.2010.04.013
